SOD1
Type: protein
Organism: Homo sapiens
Identifier: P00441
Protein name: Superoxide dismutase [Cu-Zn]

Targets:
SOD1 up-regulates ER stress (stimulus) (indirect). PMID 18519638
SOD1 up-regulates MAP3K5 (indirect). PMID 18519638
SOD1 up-regulates the quantity of Protein_aggregates (phenotype) (indirect). PMID 22051914
SOD1 up-regulates Protein_aggregates (phenotype). PMID 29371591
SOD1 up-regulates the quantity of S100A4 (indirect). PMID 31623154
SOD1 up-regulates the activity of BCL2 by binding. PMID 15233914
SOD1 up-regulates the activity of EIF2AK3 by binding. PMID 18519638
SOD1 up-regulates the activity of ERN1 by binding. PMID 18519638
SOD1 down-regulates the activity of DERL1 by binding. PMID 18519638
SOD1 destabilizes KARS1 by binding. PMID 18715867
SOD1 down-regulates the activity of VDAC1 by binding. PMID 20797535
SOD1 up-regulates the quantity of dioxygen (small molecule) by chemical modification. PMID 29301787
SOD1 up-regulates the quantity of hydrogen peroxide (small molecule) by chemical modification. PMID 29301787
SOD1 down-regulates the quantity of superoxide (small molecule) by chemical modification. PMID 29301787